Reaction class: C1y-C2x:O1a-*:C1y+C1y-C1y+C2y; C1y-C2y:*-*:C1y+C5x+O1a-C2x+C5x+O1a
KEGG reaction class RC01448 (atom-type changes at the reaction centre, the different atoms and the matched atoms)

Substrate-product pairs
- 2,4,6/3,5-Pentahydroxycyclohexanone / D-2,3-Diketo 4-deoxy-epi-inositol
- 1,5-Anhydro-D-fructose / 1,5-Anhydro-4-deoxy-D-glycero-hex-3-en-2-ulose
- dTDP-4-oxo-6-deoxy-D-glucose / dTDP-2,6-dideoxy-D-glycero-hex-2-enos-4-ulose
- NDP-4-oxo-6-deoxy-D-mannose / NDP-2,6-dideoxy-D-glycero-hex-2-enos-4-ulose
- dTDP-4-oxo-alpha-D-xylose / dTDP-4-oxo-2-deoxy-alpha-D-pentos-2-ene

Reactions
- 2,4,6/3,5-Pentahydroxycyclohexanone <=> D-2,3-Diketo 4-deoxy-epi-inositol + H2O (R05659)
- dTDP-4-oxo-6-deoxy-D-glucose <=> dTDP-2,6-dideoxy-D-glycero-hex-2-enos-4-ulose + H2O (R06428)
- 1,5-Anhydro-D-fructose <=> 1,5-Anhydro-4-deoxy-D-glycero-hex-3-en-2-ulose + H2O (R09694)
- NDP-4-oxo-6-deoxy-D-mannose <=> NDP-2,6-dideoxy-D-glycero-hex-2-enos-4-ulose (R11431)
- dTDP-4-oxo-alpha-D-xylose <=> dTDP-4-oxo-2-deoxy-alpha-D-pentos-2-ene + H2O (R11473)

Pathways
- Polyketide sugar unit biosynthesis (rn00523)
- Biosynthesis of enediyne antibiotics (rn01059)
- Biosynthesis of secondary metabolites (rn01110)

Orthologs
- inosose dehydratase [EC:4.2.1.44] (K03335)
- dTDP-4-dehydro-6-deoxy-alpha-D-glucopyranose 2,3-dehydratase [EC:4.2.1.159] (K16435)
- NDP-hexose 2,3-dehydratase (K21212)
- dTDP-4-oxo-alpha-D-xylose 2,3-dehydratase [EC:4.2.1.-] (K21333)
